Organism: Homo sapiens

Regulation collected from pathway and interaction resources:
PDX1 (Pancreas/duodenum homeobox protein 1) acts on [this gene product] [CellTalkDB, Cellinker, Fantom5, HPRD, iTALK; PMID 32196115, 8923459]
FOXM1 (Forkhead box protein M1) acts on [this gene product] [SPIKE; PMID 15933209]
PRKACA (cAMP-dependent protein kinase catalytic subunit alpha) inhibits [this gene product] [HPRD, HPRD-phos, PhosphoPoint, PhosphoSite, SIGNOR, iPTMnet, phosphoELM; PMID 8626492]
Signalling regulators without a cited paper, each activates [this gene product]: FOXA2, HNF1A [Wang]
Signalling regulators without a cited paper, each acts on [this gene product]: PRKX, PRKY [HPRD, phosphoELM]
PDX1 (Pancreas/duodenum homeobox protein 1) induces transcription of [this gene product] [ExTRI, NTNU.Curated, SIGNOR, TFactS; PMID 11309388, 17149590, 19651901, 22403172, 23153982, 8923459, 9453241, 9637677]
HNF1A (Hepatocyte nuclear factor 1-alpha) induces transcription of [this gene product] [DoRothEA-A, ExTRI, NTNU.Curated, ORegAnno, PAZAR, TFactS, DoRothEA confidence A; PMID 10748140, 11978637, 12712243, 15933209, 19336222, 24157454]
FOXM1 (Forkhead box protein M1) induces transcription of [this gene product] [ExTRI, GEREDB, NTNU.Curated, ORegAnno, PAZAR, DoRothEA confidence D; PMID 10748140, 11915024, 15933209]
CEBPA (CCAAT/enhancer-binding protein alpha) represses transcription of [this gene product] [ExTRI, GEREDB, NTNU.Curated, PAZAR, DoRothEA confidence D; PMID 12526103, 9806888]
FOSB+JUN complex induces transcription of [this gene product] [ExTRI, NTNU.Curated; PMID 12526103, 7487103]
FOSB+JUNB complex induces transcription of [this gene product] [ExTRI, NTNU.Curated; PMID 12526103, 7487103]
FOSB+JUND complex induces transcription of [this gene product] [ExTRI, NTNU.Curated; PMID 12526103, 7487103]
FOSL1+JUN complex induces transcription of [this gene product] [ExTRI, NTNU.Curated; PMID 12526103, 7487103]
FOSL1+JUNB complex induces transcription of [this gene product] [ExTRI, NTNU.Curated; PMID 12526103, 7487103]
FOSL1+JUND complex induces transcription of [this gene product] [ExTRI, NTNU.Curated; PMID 12526103, 7487103]
FOSL2+JUN complex induces transcription of [this gene product] [ExTRI, NTNU.Curated; PMID 12526103, 7487103]
FOSL2+JUNB complex induces transcription of [this gene product] [ExTRI, NTNU.Curated; PMID 12526103, 7487103]
FOSL2+JUND complex induces transcription of [this gene product] [ExTRI, NTNU.Curated; PMID 12526103, 7487103]
FOS+JUN complex induces transcription of [this gene product] [ExTRI, NTNU.Curated; PMID 12526103, 7487103]
FOS+JUNB complex induces transcription of [this gene product] [ExTRI, NTNU.Curated; PMID 12526103, 7487103]
FOS+JUND complex induces transcription of [this gene product] [ExTRI, NTNU.Curated; PMID 12526103, 7487103]
JUN (Transcription factor Jun) induces transcription of [this gene product] [ExTRI, NTNU.Curated; PMID 12526103, 7487103]
JUN complex induces transcription of [this gene product] [ExTRI, NTNU.Curated; PMID 12526103, 7487103]
JUNB complex induces transcription of [this gene product] [ExTRI, NTNU.Curated; PMID 12526103, 7487103]
JUNB+JUND complex induces transcription of [this gene product] [ExTRI, NTNU.Curated; PMID 12526103, 7487103]
JUND complex induces transcription of [this gene product] [ExTRI, NTNU.Curated; PMID 12526103, 7487103]
JUN+JUNB complex induces transcription of [this gene product] [ExTRI, NTNU.Curated; PMID 12526103, 7487103]
JUN+JUND complex induces transcription of [this gene product] [ExTRI, NTNU.Curated; PMID 12526103, 7487103]
ONECUT1 (Hepatocyte nuclear factor 6) induces transcription of [this gene product] [ExTRI, NTNU.Curated; PMID 11915024, 16055718]
PPARG (Peroxisome proliferator-activated receptor gamma) induces transcription of [this gene product] [ExTRI, NTNU.Curated; PMID 15886523, 16395520]
AR (Androgen receptor) regulates transcription of [this gene product] [HTRIdb; PMID 20610535]
EP300 (Histone acetyltransferase p300) induces transcription of [this gene product] [TFactS; PMID 11978637]
HNF4A (Hepatocyte nuclear factor 4-alpha) induces transcription of [this gene product] [ARACNe-GTEx, ExTRI, KEGG, PAZAR, DoRothEA confidence A; PMID 24157454]
MAFA (Transcription factor MafA) induces transcription of [this gene product] [ExTRI, SIGNOR; PMID 17149590]
SREBF1 (Sterol regulatory element-binding protein 1) induces transcription of [this gene product] [ExTRI, NTNU.Curated; PMID 15919789]
Transcription factors without a cited paper, each regulates transcription of [this gene product]: STAT1 [KEGG, PAZAR, DoRothEA confidence A]
Phosphorylation at Ser491 by PRKACA [HPRD, KEA, SIGNOR, phosphoELM; PMID 8626492]; PRKX [HPRD, phosphoELM]; PRKY [HPRD, phosphoELM]
Phosphorylation at Ser503 by PRKACA [HPRD, KEA, SIGNOR, phosphoELM; PMID 8626492]; PRKX [HPRD, phosphoELM]; PRKY [HPRD, phosphoELM]
Phosphorylation at Ser505 by PRKACA [HPRD, KEA, SIGNOR, phosphoELM; PMID 8626492]; PRKX [HPRD, phosphoELM]; PRKY [HPRD, phosphoELM]
Binding partners, no direction known: KPNA2 [HPRD, Lit-BM-17; PMID 11988093]; MYC [KEGG]

Intercellular roles and location: cell surface, intracellular, plasma membrane, transmembrane, transporter

Target: SLC2A2
Identifier: P11168
Protein name: Solute carrier family 2, facilitated glucose transporter member 2